Caption: The role of apurinic/apyrimidinic endonuclease 1 (APE1)/redox effector factor-1 (Ref-1) in maintaining genome integrity in response to reactive oxygen species/reactive nitrogen species (ROS/RNS)-mediated oxidative stress associated with various human diseases and the possible intervention of phytochemicals toward the functional modulation of APE1/Ref-1. ROS/RNS from endogenous and exogenous sources cause oxidative stress in various cell types; in response to this stress, APE1/Ref-1 dual functions (repair and redox) are activated as a part of the DNA repair response through the base excision repair (BER) pathway to maintain the genomic integrity of the cell and the redox regulation of various transcription factors (TFs) in cell-survival pathways. Natural plant products hold the potential to modulate the expression and functions of APE1/Ref-1, thus representing a promising therapeutic intervention against various human diseases including cancer, cardiovascular and neurodegenerative disorders. EGCG, epigallocatechingallate; UV, ultraviolet.
Paper: APE1/Ref-1 as an emerging therapeutic target for various human diseases: phytochemical modulation of its functions. Shweta Thakur, et al. Exp Mol Med. 2014 Jul;46(7):e106. PMC4119211, Figure 1
Pathway figure: APE1/Ref-1 as an emerging therapeutic target for various human diseases: phytochemical modulation of its functions
